Candidate Homo sapiens genes, from OCR of the figure and alias matching: IL4, GDNF, IL2, IL10, BDNF, GAD1

Caption: Possible mechanisms of viral vector actions in gene therapy of chronic pain. Recombinant viral vectors encoding therapeutic genes infect target cells and express antinociceptive substances after subcutaneous inoculation or intrathecal administration. Gene products such as GAD and BDNF can lead to the release of GABA, which is an inhibitory neurotransmitter. IL-4 and IL-10 can suppress the expression of proinflammatory cytokines produced by activated glial cells and antagonize the signaling pathway activated by these cytokines. Endogenous opioid peptides have analgesic effects through opioid receptors. Nav1.7 antisense can prevent an increase in Nav1.7 expression and decrease inflammatory hyperalgesia.
Paper: Development of Viral Vectors for Gene Therapy for Chronic Pain. Yu Huang, et al. Pain Res Treat. 2011;2011:968218. PMC3200086, F1
Pathway figure: Possible mechanisms of viral vector actions in gene therapy of chronic pain
